a 1-phosphatidyl-1D-myo-inositol (Homo sapiens): relations recorded in HumanCyc
These relations were computed from reaction records, so a cited paper may support only one of the underlying steps.

a 1-phosphatidyl-1D-myo-inositol is used to produce 6-(N-acetyl-alpha-D-glucosaminyl)-1-phosphatidyl-1D-myo-inositol; UDP(3-); a 2-lysophosphatidyl-D-myo-inositol; carboxylic acid anion.
a 1-phosphatidyl-1D-myo-inositol reacts with UDP-N-acetyl-alpha-D-glucosamine(2-).